Cinnamaldehyde (cpd00670) in ModelSEED biochemistry

formula C9H8O, charge 0, mass 132.0; SMILES O=C/C=C/c1ccccc1; InChIKey KJPRLNWUNMBNBZ-QPJJXVBHSA-N

Synonyms: (3E)-3-phenylprop-2-enal; (E)-cinnamaldehyde (incorrect); (E)-3-Phenyl-2-propenal; (E)-3-Phenyl-propenal; (E)-3-Phenylpropenal; (E)-Cinnamaldehyde; (E)-Cinnamic aldehyde; (E)-cinnamaldehyde

KEGG C00903; MetaCyc CINNAMALDEHYDE; ChEBI 16731

Formed in:
- ATP + NADPH + H+ + (E)-Cinnamate <=> NADP + PPi + AMP + Cinnamaldehyde (rxn56615)
Consumed in:
- NADP + CoA + Cinnamaldehyde <=> NADPH + H+ + Cinnamoyl-CoA (rxn01815, EC 1.2.1.44)
- NADPH + H+ + Cinnamaldehyde <=> NADP + Styrylcarbinol (rxn02189, EC 1.1.1.195)
- H2O + O2 + Cinnamaldehyde => H2O2 + H+ + (E)-Cinnamate (rxn19192, EC 1.2.3.9)
- O2 + Cinnamaldehyde => H2O2 + (E)-Cinnamate (rxn30943)